Regulated entity: RAD51B/RAD51C
Type: complex
Organism: Homo sapiens
Identifier: SIGNOR-C65
Members: RAD51B, RAD51C

Curated causal relations that act on it:
- RAD51B (DNA repair protein RAD51 homolog 2) is a component of RAD51B/RAD51C (complex).
  Evidence (PMID 11751636; Homo sapiens): We show that two of them, rad51b and rad51c, are associated in a stable complex. Rad51b-rad51c complex has ssdna binding and ssdna-stimulated atpase activities.
- RAD51C (DNA repair protein RAD51 homolog 3) is a component of RAD51B/RAD51C (complex).
  Evidence (PMID 11751636; Homo sapiens): We show that two of them, rad51b and rad51c, are associated in a stable complex. Rad51b-rad51c complex has ssdna binding and ssdna-stimulated atpase activities.